Organism: Homo sapiens

Complexes listed under this subunit:
TFIIA-TRF2 complex: GTF2A1, [this subunit], TERF2 [CORUM, Compleat; PMID 10570139]
transcription factor TFIIA complex: GTF2A1, [this subunit], STON2, STON1 x2 [Compleat; PMID 7862117]
TFIIA: GTF2A1, [this subunit] [CORUM, Compleat, ComplexPortal, SIGNOR; PMID 8870495, 8224848, 7958899, 11030333, 8946909, 2247058, 8692860, 14755292, 7958900, 8626665, 12972251, 10022900]

Subunit: GTF2A2